Organism: Homo sapiens
Source: CollecTRI
Content: signed transcription factor to target gene interactions collected from curated and text-mined resources

Activated targets (1):
- C4BPA (complement component 4 binding protein alpha): GOA; PMID 10777590

Transcription factor: FOXJ2 (forkhead box J2)
